Source: MetaCyc pathway diagram

Processes:
1. (2E,6E)-farnesyl diphosphate + H2O => presilphiperfolan-8β-ol + diphosphate
   catalysed by: presilphiperfolan-8β-ol synthase
2. presilphiperfolan-8β-ol + 2 O2 => botrydial

Pathway name: botrydial biosynthesis

Identifier: PWY-6278
